Reaction: H2O + Angiotensin I <-> Angiotensin II + His-Leu-Val-IIe-His-Asn (SABIO-RK)
MetaNetX Reaction: MNXR130920

Homo sapiens: chymase (EC 3.4.21.39), CMA1 (P23946). Source: Multiple Determinants for theH igh Substrate Specificity of an Angiotensin II-forming Chymase from the Human Heart (PMID 1918036).
  H2O + Angiotensin I => Angiotensin II + His-Leu-Val-IIe-His-Asn; tissue heart; rate law Michaelis-Menten; recombinant; pH 8, 37 °C; kcat/Km(Angiotensin I) 1e+06 M^-1 s^-1, Km(Angiotensin I) 6.2e-06 ± 5e-07 M, concentration(unknown compound) 1.08e-10 to 2.165e-09 M, concentration(Angiotensin I) 1e-06 to 0.0004 M, kcat 6.2 ± 0.3 s^-1